A lipid-related gene of Macaca mulatta (LIPID MAPS Proteome Database).

Name of this entry: Melk, maternal embryonic leucine zipper kinase (Macaca mulatta).